Gut microbiota modulation in cancer metabolic reprogramming
Combination strategies of gut microbiota in cancer therapy through metabolic reprogramming and immune remodeling. Lixuan Wang, et al. Cell Commun Signal. 2025;23(NA). PMC12139130, F1

Gut microbiota modulation in cancer metabolic reprogramming. A Glycometabolism. Lactic acid increases the expression of PD-L1 of neutrophils, suppressing T cell activities; Butyrate acts as HDACi, promoting apoptosis in tumor cells. Butyrate also facilitates the dephosphorylation and tetramerization of dimeric PKM2, a process that inhibits the Warburg metabolism of tumor cells. B Lipid metabolism. SCFAs increase IgA antibody in the intestinal mucosa and inhibit the PI3 K-Akt signaling pathway. They also bind to the FFAR2 receptor, increasing E-cadherin expressions. But the excessive accumulation of SCFAs promotes the transformation of immunosuppressive cells; DCA promotes the translocation of RelA (p65) to the nucleus,activating the NF-κB signaling pathway. UDCA restricts the activity of DCA, reducing the production of inflammatory factors. DCA also works with lipoteichoic acid, inhibiting COX-2 production. C Protein metabolism. Tumor cells and immune cells compete for amino acids.The expression of the glutamine receptor increases in cancer cells, helping them to absorb more amino acids. Gut microbiota produces hydrolase enzymes, which disrupts the epithelial barrier. D ROS production. ROS cause genetic mutations, DNA breaks, and chromosomal instability. MCT1, monocarboxylate transporter1; HDACi,histone deacetylase inhibitor; PKM2, pyruvate kinase isozyme type M2; SCFAs, short-chain fatty acids; FFAR2, free fatty acid receptor 2; TAM, tumor-associated macrophage; DCA, deoxycholic acid; UDCA, ursodeoxycholic acid;COX-2, Cyclooxygenase-2; HSC, hepatic stellate cell; E. faecalis, Enterococcus faecalis; B. fragilis, Bacteroides fragilis; GelE, gelatinase; BFT, fragilysin; ROS, reactive oxygen species

Candidate Homo sapiens genes, from OCR of the figure and alias matching: BAD, FFAR2, RELA, TAM, CDH1, TIGAR, SLC1A5
